L-lysine biosynthesis via AAA pathway in Aspergillus nidulans (strain FGSC A4 / ATCC 38163 / CBS 112.46 / NRRL 194 / M139) (Emericella nidulans)

Class: Amino-acid biosynthesis

Sub-pathway: L-alpha-aminoadipate from 2-oxoglutarate
Step 2 of 5: Aconitate hydratase, mitochondrial, gene acoA, UniProt C8VG90, EC 4.2.1.3, 4.2.1.-
  citrate = D-threo-isocitrate [RHEA:10336] PMID:23106124
  (2R)-homocitrate = cis-homoaconitate + H2O [RHEA:26101] PMID:23106124
  Cofactors: [4Fe-4S] cluster
  Location: Mitochondrion
  Function: Catalyzes the isomerization of citrate to isocitrate via cis-aconitate, a step in the citric acid cycle. Also catalyzes the reversible dehydration of (R)-homocitrate to cis-homoaconitate, a step in the alpha-aminoadipate pathway for lysine biosynthesis.
Step 3 of 5: Homoaconitase, mitochondrial, gene lys4, UniProt Q92412, EC 4.2.1.36
  (2R,3S)-homoisocitrate = cis-homoaconitate + H2O [RHEA:15485] PMID:9268014
  Cofactors: [4Fe-4S] cluster
  Location: Mitochondrion

Sub-pathway: L-lysine from L-alpha-aminoadipate (fungal route)
Step 3 of 3: Saccharopine dehydrogenase [NAD(+), L-lysine-forming], gene lysA, UniProt Q870G1, EC 1.5.1.7
  L-saccharopine + NAD(+) + H2O = L-lysine + 2-oxoglutarate + NADH + H(+) [RHEA:12440]
  Function: Catalyzes the NAD(+)-dependent cleavage of saccharopine to L-lysine and 2-oxoglutarate, the final step in the alpha-aminoadipate (AAA) pathway for lysin biosynthesis.
  Evidence for the pathway: curator inference (PMID:12589472)
